# C8y-C8y:C1b+*-*+C6a:C8x+C8y-C8x+C8y
KEGG reaction class RC03264 (atom-type changes at the reaction centre, the different atoms and the matched atoms)

## Substrate-product pairs
* 1,4-Dihydroxy-2-naphthoate / Demethylmenaquinol

## Reactions
* all-trans-Polyprenyl diphosphate + 1,4-Dihydroxy-2-naphthoate <=> Demethylmenaquinol + Diphosphate + CO2 (R10757)

## Pathways
* Ubiquinone and other terpenoid-quinone biosynthesis (rn00130)
* Metabolic pathways (rn01100)
* Biosynthesis of secondary metabolites (rn01110)
* Biosynthesis of cofactors (rn01240)

## Orthologs
* 1,4-dihydroxy-2-naphthoate polyprenyltransferase [EC:2.5.1.74] (K02548)
